Curated chemical-gene interactions, Comparative Toxicogenomics Database
Organism: Homo sapiens

The compound results in decreased expression of protein:
- CD74, ICAM1, SELE (PMID 11046123)

The compound results in decreased expression of mRNA:
- ICAM1, VCAM1 (PMID 11046123)

Compound: SP 5186 (MeSH C115703)
